cilnidipine
Homo sapiens, Comparative Toxicogenomics Database, MeSH C065927

Cilnidipine results in decreased activity of protein:
- ESR1, PPARD, PPARG (PMID 25257666)
- CYP2J2 (PMID 30965050)

Cilnidipine results in increased activity of protein:
- NR1H4 (PMID 25257666)

Interactions in context:
- cilnidipine inhibits the reaction [Iohexol results in increased expression of BAX protein] (PMID 36207783)
- cilnidipine inhibits the reaction [Iohexol results in decreased expression of BCL2 protein] (PMID 36207783)
- cilnidipine inhibits the reaction [CAMK2G protein promotes the reaction [Iohexol results in increased cleavage of CASP3 protein]] (PMID 36207783)
- cilnidipine inhibits the reaction [Iohexol results in increased cleavage of CASP3 protein] (PMID 36207783)
- cilnidipine inhibits the reaction [Chenodeoxycholic Acid promotes the reaction [NCOA2 protein modified form binds to NR1H4 protein]] (PMID 27773686)
- cilnidipine inhibits the reaction [Chenodeoxycholic Acid results in increased activity of NR1H4 protein] (PMID 25257666)
- cilnidipine inhibits the reaction [pregna-4,17-diene-3,16-dione results in decreased activity of NR1H4 protein] (PMID 25257666)
- cilnidipine inhibits the reaction [Iohexol results in increased expression of PPIF protein] (PMID 36207783)

Effects on cell and tissue processes:
- CAMK2G protein inhibits the reaction [cilnidipine inhibits the reaction [[Iohexol affects ATP metabolic process] which results in decreased abundance of Adenosine Triphosphate]], in Kidney Tubules, Proximal, Cell Line, Transformed (PMID 36207783)
- cilnidipine inhibits the reaction [[Iohexol affects ATP metabolic process] which results in decreased abundance of Adenosine Triphosphate], in Kidney Tubules, Proximal, Cell Line, Transformed (PMID 36207783)
- CAMK2G protein inhibits the reaction [cilnidipine inhibits the reaction [Iohexol results in decreased cellular metabolic process]], in Kidney Tubules, Proximal, Cell Line, Transformed (PMID 36207783)
- cilnidipine inhibits the reaction [Iohexol results in decreased cellular metabolic process], in Kidney Tubules, Proximal, Cell Line, Transformed (PMID 36207783)
- CAMK2G protein inhibits the reaction [cilnidipine inhibits the reaction [[Iohexol results in increased detection of oxidative stress] which results in increased abundance of Malondialdehyde]], in Kidney Tubules, Proximal, Cell Line, Transformed (PMID 36207783)
- CAMK2G protein inhibits the reaction [cilnidipine inhibits the reaction [[Iohexol results in increased detection of oxidative stress] which results in increased abundance of Reactive Oxygen Species]], in Kidney Tubules, Proximal, Cell Line, Transformed, Intracellular Space (PMID 36207783)
- cilnidipine inhibits the reaction [[Iohexol results in increased detection of oxidative stress] which results in increased abundance of Malondialdehyde], in Kidney Tubules, Proximal, Cell Line, Transformed (PMID 36207783)
- cilnidipine inhibits the reaction [[Iohexol results in increased detection of oxidative stress] which results in increased abundance of Reactive Oxygen Species], in Kidney Tubules, Proximal, Cell Line, Transformed, Intracellular Space (PMID 36207783)
- CAMK2G protein affects the reaction [cilnidipine inhibits the reaction [Iohexol affects mitochondrial permeability transition pore complex]], in Kidney Tubules, Proximal, Cell Line, Transformed (PMID 36207783)
- cilnidipine inhibits the reaction [Iohexol affects mitochondrial permeability transition pore complex], in Kidney Tubules, Proximal, Cell Line, Transformed (PMID 36207783)
- cilnidipine results in increased positive regulation of cell death, in HEK293 Cells (PMID 25257666)
- cilnidipine results in decreased regulation of blood pressure, in Blood Vessels (PMID 9700998)
- cilnidipine results in increased regulation of heart rate, in Heart (PMID 10480159)
